Caption: Schematic representation of the biosynthetic pathway of aryltetralin and arylnaphthalene lignans.
Paper: NMR Characterization of Lignans. Roberto Consonni, et al. Molecules. 2022 Apr;27(7):2340. PMC9000441, SF2
Pathway figure: NMR Characterization of Lignans
